fluazinam
Caenorhabditis elegans, Comparative Toxicogenomics Database, MeSH C075780

Effects on cell and tissue processes:
- fluazinam results in decreased hatching, in Ovum (PMID 26987796)
